# GPC5
Organism: Homo sapiens
Protein name: Glypican-5

Ligands in cell-cell communication lists:
- SHH (Sonic hedgehog protein): listed by Baccin 2019 (via LIANA), CellTalkDB, Cellinker (via LIANA), ConnectomeDB2025, EMBRACE (via LIANA), LIANA consensus, LRdb, OmniPath ligrecextra, Ramilowski 2015, connectomeDB2020, iTALK; secreted ligand; literature supported; PMID 21339334
- LRRTM4 (Leucine-rich repeat transmembrane neuronal protein 4): listed by ConnectomeDB2025; inferred from the human pair; PMID 23911103
- PTCH1 (Protein patched homolog 1): listed by Cellinker (via LIANA)
- WNT3A (Protein Wnt-3a): listed by ConnectomeDB2025; PMID 27157618